One subsystem of OptFlux repository model iCM925, a genome-scale metabolic model of an organism that the file does not name: 4 reactions and 6 genes.

1. Acetyl-CoA ACP transacylase, EC 2.3.1.-, 2.3.1.179, 2.3.1.180
   ACP + accoa => acACP + coa  (cytoplasm)
   Genes: Cbei_1068

2. ACCOACDL
   accoa + carbbiocarbcprot <=> biocprot + malcoa  (cytoplasm)
   Genes: Cbei_1077 or Cbei_2754

3. BTNCC
   atp + biocprot + hco3 => adp + carbbiocarbcprot + h + pi  (cytoplasm)
   Genes: Cbei_1075 or Cbei_2754

4. Malonyl-CoA-ACP transacylase, EC 2.3.1.-, 2.3.1.0, 2.3.1.39
   ACP + malcoa <=> coa + malACP  (cytoplasm)
   Genes: Cbei_1070 or Cbei_0257

Genes: Cbei_1077, Cbei_2754, Cbei_1068, Cbei_1075, Cbei_1070, Cbei_0257

Subsystem: Fatty acid biosynthesis